MNXR107870: 2-furoyl-CoA:(acceptor) 5-oxidoreductase (hydroxylating)

Reaction: Reduced acceptor + 5-hydroxy-2-furoyl-CoA = 2-furoyl-CoA + Acceptor + H2O
Not balanced or not checked.
Compounds:
- Reduced acceptor (MNXM1102419; keggC:C00030)
- 5-hydroxy-2-furoyl-CoA (MNXM727180; chebi:57365), C26H33N7O19P3S, charge -5, SMILES CC(C)(COP(=O)([O-])OP(=O)([O-])OC[C@H]1O[C@@H](N2C=NC3=C2N=CN=C3N)[C@H](O)[C@@H]1OP(=O)([O-])[O-])[C@@H](O)C(=O)NCCC(=O)NCCSC(=O)C1=CC=C([O-])O1
- 2-furoyl-CoA (MNXM2321; chebi:57333), C26H34N7O18P3S, charge -4, SMILES CC(C)(COP(=O)([O-])OP(=O)([O-])OC[C@H]1O[C@@H](N2C=NC3=C2N=CN=C3N)[C@H](O)[C@@H]1OP(=O)([O-])[O-])[C@@H](O)C(=O)NCCC(=O)NCCSC(=O)C1=CC=CO1
- Acceptor (MNXM8975; keggC:C00028)
- H2O (WATER; mnx:WATER), H2O, charge 0, SMILES [H]O[H]
EC numbers: 1.3.99.8 (2-furoyl-CoA dehydrogenase)

The same reaction in each source database:
- KEGG R02987 (2-furoyl-CoA:(acceptor) 5-oxidoreductase (hydroxylating)): 2-Furoyl-CoA + Acceptor + H2O <=> S-(5-Hydroxy-2-furoyl)-CoA + Reduced acceptor
